A mathematical model (Saccharomyces cerevisiae)

- function_51(Keq_r_0229, Vmax_r_0229, intracellular, kmp_s_0434r_0229, kmp_s_0605r_0229, kmp_s_0763_br_0229, kmp_s_0877r_0229, kmp_s_0899r_0229, kms_s_0446r_0229, kms_s_0881r_0229, kms_s_0907r_0229, kms_s_1434_br_0229, s_0434, s_0446, s_0605, s_0763_b, s_0877, s_0881, s_0899, s_0907, s_1434_b) = Vmax_r_0229 * (1 / kms_s_0446r_0229)^1 * (1 / kms_s_0881r_0229)^1 * (1 / kms_s_0907r_0229)^1 * (1 / kms_s_1434_br_0229)^1 * (s_0446^1 * s_0881^1 * s_0907^1 * s_1434_b^1 - s_0434^1 * s_0605^1 * s_0763_b^1 * s_0877^1 * s_0899^1 / Keq_r_0229) / ((1 + s_0446 / kms_s_0446r_0229) * (1 + s_0881 / kms_s_0881r_0229) * (1 + s_0907 / kms_s_0907r_0229) * (1 + s_1434_b / kms_s_1434_br_0229) + (1 + s_0434 / kmp_s_0434r_0229) * (1 + s_0605 / kmp_s_0605r_0229) * (1 + s_0763_b / kmp_s_0763_br_0229) * (1 + s_0877 / kmp_s_0877r_0229) * (1 + s_0899 / kmp_s_0899r_0229) - 1) / intracellular
- function_52(Keq_r_0232, Vmax_r_0232, intracellular, kmp_s_0763_br_0232, kmp_s_1073r_0232, kmp_s_1207r_0232, kms_s_0469r_0232, kms_s_0881r_0232, s_0469, s_0763_b, s_0881, s_1073, s_1207) = Vmax_r_0232 * (1 / kms_s_0469r_0232)^1 * (1 / kms_s_0881r_0232)^1 * (s_0469^1 * s_0881^1 - s_0763_b^1 * s_1073^1 * s_1207^1 / Keq_r_0232) / ((1 + s_0469 / kms_s_0469r_0232) * (1 + s_0881 / kms_s_0881r_0232) + (1 + s_0763_b / kmp_s_0763_br_0232) * (1 + s_1073 / kmp_s_1073r_0232) * (1 + s_1207 / kmp_s_1207r_0232) - 1) / intracellular
- function_53(Keq_r_0233, Vmax_r_0233, intracellular, kmp_s_0301r_0233, kmp_s_0400r_0233, kms_s_0446r_0233, kms_s_0881r_0233, s_0301, s_0400, s_0446, s_0881) = Vmax_r_0233 * (1 / kms_s_0446r_0233)^1 * (1 / kms_s_0881r_0233)^1 * (s_0446^1 * s_0881^1 - s_0301^1 * s_0400^1 / Keq_r_0233) / ((1 + s_0446 / kms_s_0446r_0233) * (1 + s_0881 / kms_s_0881r_0233) + (1 + s_0301 / kmp_s_0301r_0233) * (1 + s_0400 / kmp_s_0400r_0233) - 1) / intracellular
- function_54(Keq_r_0235, Vmax_r_0235, intracellular, kmp_s_0185r_0235, kmp_s_0881r_0235, kms_s_0899r_0235, kms_s_1156r_0235, s_0185, s_0881, s_0899, s_1156) = Vmax_r_0235 * (1 / kms_s_0899r_0235)^1 * (1 / kms_s_1156r_0235)^1 * (s_0899^1 * s_1156^1 - s_0185^1 * s_0881^1 / Keq_r_0235) / ((1 + s_0899 / kms_s_0899r_0235) * (1 + s_1156 / kms_s_1156r_0235) + (1 + s_0185 / kmp_s_0185r_0235) * (1 + s_0881 / kmp_s_0881r_0235) - 1) / intracellular
- function_55(Keq_r_0238, Vmax_r_0238, intracellular, kmp_s_0886r_0238, kmp_s_1091r_0238, kmp_s_1207r_0238, kms_s_0301r_0238, kms_s_0763_br_0238, kms_s_1096r_0238, s_0301, s_0763_b, s_0886, s_1091, s_1096, s_1207) = Vmax_r_0238 * (1 / kms_s_0301r_0238)^1 * (1 / kms_s_0763_br_0238)^1 * (1 / kms_s_1096r_0238)^1 * (s_0301^1 * s_0763_b^1 * s_1096^1 - s_0886^1 * s_1091^1 * s_1207^1 / Keq_r_0238) / ((1 + s_0301 / kms_s_0301r_0238) * (1 + s_0763_b / kms_s_0763_br_0238) * (1 + s_1096 / kms_s_1096r_0238) + (1 + s_0886 / kmp_s_0886r_0238) * (1 + s_1091 / kmp_s_1091r_0238) * (1 + s_1207 / kmp_s_1207r_0238) - 1) / intracellular
- function_56(Keq_r_0245, Vmax_r_0245, intracellular, kmp_s_0334r_0245, kmp_s_0605r_0245, kms_s_0331r_0245, kms_s_0446r_0245, s_0331, s_0334, s_0446, s_0605) = Vmax_r_0245 * (1 / kms_s_0331r_0245)^1 * (1 / kms_s_0446r_0245)^1 * (s_0331^1 * s_0446^1 - s_0334^1 * s_0605^1 / Keq_r_0245) / ((1 + s_0331 / kms_s_0331r_0245) * (1 + s_0446 / kms_s_0446r_0245) + (1 + s_0334 / kmp_s_0334r_0245) * (1 + s_0605 / kmp_s_0605r_0245) - 1) / intracellular
- function_57(Keq_r_0246, Vmax_r_0246, intracellular, kmp_s_0446r_0246, kmp_s_0763_br_0246, kmp_s_1434_br_0246, kms_s_0400r_0246, kms_s_0763_br_0246, kms_s_1207r_0246, s_0400, s_0446, s_0763_b, s_1207, s_1434_b) = Vmax_r_0246 * (1 / kms_s_0400r_0246)^1 * (1 / kms_s_0763_br_0246)^3 * (1 / kms_s_1207r_0246)^1 * (s_0400^1 * s_0763_b^3 * s_1207^1 - s_0446^1 * s_0763_b^2 * s_1434_b^1 / Keq_r_0246) / ((1 + s_0400 / kms_s_0400r_0246) * (1 + s_0763_b / kms_s_0763_br_0246) * (1 + s_1207 / kms_s_1207r_0246) + (1 + s_0446 / kmp_s_0446r_0246) * (1 + s_0763_b / kmp_s_0763_br_0246) * (1 + s_1434_b / kmp_s_1434_br_0246) - 1) / intracellular
- function_1(Keq_r_0005, Vmax_r_0005, intracellular, kmp_s_0001r_0005, kmp_s_0763_br_0005, kmp_s_1411r_0005, kms_s_1415r_0005, s_0001, s_0763_b, s_1411, s_1415) = Vmax_r_0005 * (1 / kms_s_1415r_0005)^1 * (s_1415^1 - s_0001^1 * s_0763_b^1 * s_1411^1 / Keq_r_0005) / (1 + s_1415 / kms_s_1415r_0005 + (1 + s_0001 / kmp_s_0001r_0005) * (1 + s_0763_b / kmp_s_0763_br_0005) * (1 + s_1411 / kmp_s_1411r_0005) - 1) / intracellular
- function_2(Keq_r_0006, Vmax_r_0006, intracellular, kmp_s_0743r_0006, kmp_s_1434_br_0006, kms_s_0438r_0006, s_0438, s_0743, s_1434_b) = Vmax_r_0006 * (1 / kms_s_0438r_0006)^1 * (s_0438^1 - s_0743^1 * s_1434_b^1 / Keq_r_0006) / (1 + s_0438 / kms_s_0438r_0006 + (1 + s_0743 / kmp_s_0743r_0006) * (1 + s_1434_b / kmp_s_1434_br_0006) - 1) / intracellular
- function_3(Keq_r_0008, Vmax_r_0008, intracellular, kmp_s_0315r_0008, kms_s_0079r_0008, s_0079, s_0315) = Vmax_r_0008 * (1 / kms_s_0079r_0008)^1 * (s_0079^1 - s_0315^1 / Keq_r_0008) / (1 + s_0079 / kms_s_0079r_0008 + 1 + s_0315 / kmp_s_0315r_0008 - 1) / intracellular
- function_4(Keq_r_0009, Vmax_r_0009, intracellular, kmp_s_0514r_0009, kmp_s_0763_br_0009, kmp_s_1215r_0009, kms_s_0083r_0009, kms_s_0386r_0009, s_0083, s_0386, s_0514, s_0763_b, s_1215) = Vmax_r_0009 * (1 / kms_s_0083r_0009)^1 * (1 / kms_s_0386r_0009)^1 * (s_0083^1 * s_0386^1 - s_0514^1 * s_0763_b^4 * s_1215^1 / Keq_r_0009) / ((1 + s_0083 / kms_s_0083r_0009) * (1 + s_0386 / kms_s_0386r_0009) + (1 + s_0514 / kmp_s_0514r_0009) * (1 + s_0763_b / kmp_s_0763_br_0009) * (1 + s_1215 / kmp_s_1215r_0009) - 1) / intracellular
- function_5(Keq_r_0014, Vmax_r_0014, intracellular, kmp_s_0319r_0014, kmp_s_0430r_0014, kms_s_0146r_0014, kms_s_0763_br_0014, kms_s_1434_br_0014, s_0146, s_0319, s_0430, s_0763_b, s_1434_b) = Vmax_r_0014 * (1 / kms_s_0146r_0014)^1 * (1 / kms_s_0763_br_0014)^1 * (1 / kms_s_1434_br_0014)^1 * (s_0146^1 * s_0763_b^1 * s_1434_b^1 - s_0319^1 * s_0430^1 / Keq_r_0014) / ((1 + s_0146 / kms_s_0146r_0014) * (1 + s_0763_b / kms_s_0763_br_0014) * (1 + s_1434_b / kms_s_1434_br_0014) + (1 + s_0319 / kmp_s_0319r_0014) * (1 + s_0430 / kmp_s_0430r_0014) - 1) / intracellular
- function_6(Keq_r_0015, Vmax_r_0015, intracellular, kmp_s_0146r_0015, kmp_s_1091r_0015, kms_s_0145r_0015, kms_s_0763_br_0015, kms_s_1096r_0015, s_0145, s_0146, s_0763_b, s_1091, s_1096) = Vmax_r_0015 * (1 / kms_s_0145r_0015)^1 * (1 / kms_s_0763_br_0015)^1 * (1 / kms_s_1096r_0015)^1 * (s_0145^1 * s_0763_b^1 * s_1096^1 - s_0146^1 * s_1091^1 / Keq_r_0015) / ((1 + s_0145 / kms_s_0145r_0015) * (1 + s_0763_b / kms_s_0763_br_0015) * (1 + s_1096 / kms_s_1096r_0015) + (1 + s_0146 / kmp_s_0146r_0015) * (1 + s_1091 / kmp_s_1091r_0015) - 1) / intracellular
- function_7(Keq_r_0016, Vmax_r_0016, intracellular, kmp_s_0042r_0016, kmp_s_0470r_0016, kms_s_0183r_0016, kms_s_0763_br_0016, kms_s_1277r_0016, s_0042, s_0183, s_0470, s_0763_b, s_1277) = Vmax_r_0016 * (1 / kms_s_0183r_0016)^1 * (1 / kms_s_0763_br_0016)^1 * (1 / kms_s_1277r_0016)^1 * (s_0183^1 * s_0763_b^1 * s_1277^1 - s_0042^1 * s_0470^1 / Keq_r_0016) / ((1 + s_0183 / kms_s_0183r_0016) * (1 + s_0763_b / kms_s_0763_br_0016) * (1 + s_1277 / kms_s_1277r_0016) + (1 + s_0042 / kmp_s_0042r_0016) * (1 + s_0470 / kmp_s_0470r_0016) - 1) / intracellular
- function_8(Keq_r_0018, Vmax_r_0018, intracellular, kmp_s_0185r_0018, kmp_s_0861r_0018, kms_s_0181r_0018, kms_s_0899r_0018, s_0181, s_0185, s_0861, s_0899) = Vmax_r_0018 * (1 / kms_s_0181r_0018)^1 * (1 / kms_s_0899r_0018)^1 * (s_0181^1 * s_0899^1 - s_0185^1 * s_0861^1 / Keq_r_0018) / ((1 + s_0181 / kms_s_0181r_0018) * (1 + s_0899 / kms_s_0899r_0018) + (1 + s_0185 / kmp_s_0185r_0018) * (1 + s_0861 / kmp_s_0861r_0018) - 1) / intracellular
- function_9(Keq_r_0021, Vmax_r_0021, intracellular, kmp_s_0356r_0021, kmp_s_1207r_0021, kms_s_0533r_0021, kms_s_1243r_0021, kms_s_1434_br_0021, s_0356, s_0533, s_1207, s_1243, s_1434_b) = Vmax_r_0021 * (1 / kms_s_0533r_0021)^1 * (1 / kms_s_1243r_0021)^1 * (1 / kms_s_1434_br_0021)^1 * (s_0533^1 * s_1243^1 * s_1434_b^1 - s_0356^1 * s_1207^1 / Keq_r_0021) / ((1 + s_0533 / kms_s_0533r_0021) * (1 + s_1243 / kms_s_1243r_0021) * (1 + s_1434_b / kms_s_1434_br_0021) + (1 + s_0356 / kmp_s_0356r_0021) * (1 + s_1207 / kmp_s_1207r_0021) - 1) / intracellular
- function_10(Keq_r_0025, Vmax_r_0025, intracellular, kmp_s_0170r_0025, kmp_s_1434_br_0025, kms_s_0167r_0025, s_0167, s_0170, s_1434_b) = Vmax_r_0025 * (1 / kms_s_0167r_0025)^1 * (s_0167^1 - s_0170^1 * s_1434_b^1 / Keq_r_0025) / (1 + s_0167 / kms_s_0167r_0025 + (1 + s_0170 / kmp_s_0170r_0025) * (1 + s_1434_b / kmp_s_1434_br_0025) - 1) / intracellular
- function_11(Keq_r_0026, Vmax_r_0026, intracellular, kmp_s_0167r_0026, kmp_s_0514r_0026, kmp_s_0763_br_0026, kms_s_0238r_0026, kms_s_0380r_0026, kms_s_1434_br_0026, s_0167, s_0238, s_0380, s_0514, s_0763_b, s_1434_b) = Vmax_r_0026 * (1 / kms_s_0238r_0026)^1 * (1 / kms_s_0380r_0026)^1 * (1 / kms_s_1434_br_0026)^1 * (s_0238^1 * s_0380^1 * s_1434_b^1 - s_0167^1 * s_0514^1 * s_0763_b^1 / Keq_r_0026) / ((1 + s_0238 / kms_s_0238r_0026) * (1 + s_0380 / kms_s_0380r_0026) * (1 + s_1434_b / kms_s_1434_br_0026) + (1 + s_0167 / kmp_s_0167r_0026) * (1 + s_0514 / kmp_s_0514r_0026) * (1 + s_0763_b / kmp_s_0763_br_0026) - 1) / intracellular
- function_12(Keq_r_0029, Vmax_r_0029, intracellular, kmp_s_0468r_0029, kmp_s_1434_br_0029, kms_s_0798r_0029, s_0468, s_0798, s_1434_b) = Vmax_r_0029 * (1 / kms_s_0798r_0029)^1 * (s_0798^1 - s_0468^1 * s_1434_b^1 / Keq_r_0029) / (1 + s_0798 / kms_s_0798r_0029 + (1 + s_0468 / kmp_s_0468r_0029) * (1 + s_1434_b / kmp_s_1434_br_0029) - 1) / intracellular
- function_13(Keq_r_0031, Vmax_r_0031, intracellular, kmp_s_0297r_0031, kmp_s_0470r_0031, kms_s_0010r_0031, kms_s_0763_br_0031, s_0010, s_0297, s_0470, s_0763_b) = Vmax_r_0031 * (1 / kms_s_0010r_0031)^1 * (1 / kms_s_0763_br_0031)^1 * (s_0010^1 * s_0763_b^1 - s_0297^1 * s_0470^1 / Keq_r_0031) / ((1 + s_0010 / kms_s_0010r_0031) * (1 + s_0763_b / kms_s_0763_br_0031) + (1 + s_0297 / kmp_s_0297r_0031) * (1 + s_0470 / kmp_s_0470r_0031) - 1) / intracellular
- function_14(Keq_r_0034, Vmax_r_0034, intracellular, kmp_s_0434r_0034, kmp_s_1207r_0034, kms_s_0397r_0034, kms_s_1434_br_0034, s_0397, s_0434, s_1207, s_1434_b) = Vmax_r_0034 * (1 / kms_s_0397r_0034)^1 * (1 / kms_s_1434_br_0034)^1 * (s_0397^1 * s_1434_b^1 - s_0434^1 * s_1207^1 / Keq_r_0034) / ((1 + s_0397 / kms_s_0397r_0034) * (1 + s_1434_b / kms_s_1434_br_0034) + (1 + s_0434 / kmp_s_0434r_0034) * (1 + s_1207 / kmp_s_1207r_0034) - 1) / intracellular
- function_15(Keq_r_0040, Vmax_r_0040, intracellular, kmp_s_0163r_0040, kmp_s_0689r_0040, kmp_s_0763_br_0040, kms_s_0557r_0040, s_0163, s_0557, s_0689, s_0763_b) = Vmax_r_0040 * (1 / kms_s_0557r_0040)^1 * (s_0557^1 - s_0163^1 * s_0689^1 * s_0763_b^1 / Keq_r_0040) / (1 + s_0557 / kms_s_0557r_0040 + (1 + s_0163 / kmp_s_0163r_0040) * (1 + s_0689 / kmp_s_0689r_0040) * (1 + s_0763_b / kmp_s_0763_br_0040) - 1) / intracellular
- function_16(Keq_r_0042, Vmax_r_0042, intracellular, kmp_s_0217r_0042, kmp_s_1434_br_0042, kms_s_0216r_0042, s_0216, s_0217, s_1434_b) = Vmax_r_0042 * (1 / kms_s_0216r_0042)^1 * (s_0216^1 - s_0217^1 * s_1434_b^1 / Keq_r_0042) / (1 + s_0216 / kms_s_0216r_0042 + (1 + s_0217 / kmp_s_0217r_0042) * (1 + s_1434_b / kmp_s_1434_br_0042) - 1) / intracellular
- function_17(Keq_r_0043, Vmax_r_0043, intracellular, kmp_s_0216r_0043, kmp_s_1207r_0043, kms_s_0356r_0043, s_0216, s_0356, s_1207) = Vmax_r_0043 * (1 / kms_s_0356r_0043)^1 * (s_0356^1 - s_0216^1 * s_1207^1 / Keq_r_0043) / (1 + s_0356 / kms_s_0356r_0043 + (1 + s_0216 / kmp_s_0216r_0043) * (1 + s_1207 / kmp_s_1207r_0043) - 1) / intracellular
- function_18(Keq_r_0044, Vmax_r_0044, intracellular, kmp_s_1091r_0044, kmp_s_1325r_0044, kms_s_0218r_0044, kms_s_0763_br_0044, kms_s_1096r_0044, s_0218, s_0763_b, s_1091, s_1096, s_1325) = Vmax_r_0044 * (1 / kms_s_0218r_0044)^1 * (1 / kms_s_0763_br_0044)^2 * (1 / kms_s_1096r_0044)^1 * (s_0218^1 * s_0763_b^2 * s_1096^1 - s_1091^1 * s_1325^1 / Keq_r_0044) / ((1 + s_0218 / kms_s_0218r_0044) * (1 + s_0763_b / kms_s_0763_br_0044) * (1 + s_1096 / kms_s_1096r_0044) + (1 + s_1091 / kmp_s_1091r_0044) * (1 + s_1325 / kmp_s_1325r_0044) - 1) / intracellular
- function_19(Keq_r_0057, Vmax_r_0057, intracellular, kmp_s_0046r_0057, kmp_s_1082r_0057, kms_s_0247r_0057, kms_s_0763_br_0057, kms_s_1087r_0057, s_0046, s_0247, s_0763_b, s_1082, s_1087) = Vmax_r_0057 * (1 / kms_s_0247r_0057)^1 * (1 / kms_s_0763_br_0057)^1 * (1 / kms_s_1087r_0057)^1 * (s_0247^1 * s_0763_b^1 * s_1087^1 - s_0046^1 * s_1082^1 / Keq_r_0057) / ((1 + s_0247 / kms_s_0247r_0057) * (1 + s_0763_b / kms_s_0763_br_0057) * (1 + s_1087 / kms_s_1087r_0057) + (1 + s_0046 / kmp_s_0046r_0057) * (1 + s_1082 / kmp_s_1082r_0057) - 1) / intracellular
- function_20(Keq_r_0058, Vmax_r_0058, intracellular, kmp_s_0052r_0058, kmp_s_1082r_0058, kms_s_0257r_0058, kms_s_0763_br_0058, kms_s_1087r_0058, s_0052, s_0257, s_0763_b, s_1082, s_1087) = Vmax_r_0058 * (1 / kms_s_0257r_0058)^1 * (1 / kms_s_0763_br_0058)^1 * (1 / kms_s_1087r_0058)^1 * (s_0257^1 * s_0763_b^1 * s_1087^1 - s_0052^1 * s_1082^1 / Keq_r_0058) / ((1 + s_0257 / kms_s_0257r_0058) * (1 + s_0763_b / kms_s_0763_br_0058) * (1 + s_1087 / kms_s_1087r_0058) + (1 + s_0052 / kmp_s_0052r_0058) * (1 + s_1082 / kmp_s_1082r_0058) - 1) / intracellular
- function_21(Keq_r_0059, Vmax_r_0059, intracellular, kmp_s_0234r_0059, kmp_s_1082r_0059, kms_s_0254r_0059, kms_s_0763_br_0059, kms_s_1087r_0059, s_0234, s_0254, s_0763_b, s_1082, s_1087) = Vmax_r_0059 * (1 / kms_s_0254r_0059)^1 * (1 / kms_s_0763_br_0059)^1 * (1 / kms_s_1087r_0059)^1 * (s_0254^1 * s_0763_b^1 * s_1087^1 - s_0234^1 * s_1082^1 / Keq_r_0059) / ((1 + s_0254 / kms_s_0254r_0059) * (1 + s_0763_b / kms_s_0763_br_0059) * (1 + s_1087 / kms_s_1087r_0059) + (1 + s_0234 / kmp_s_0234r_0059) * (1 + s_1082 / kmp_s_1082r_0059) - 1) / intracellular
- function_22(Keq_r_0060, Vmax_r_0060, intracellular, kmp_s_0055r_0060, kmp_s_1082r_0060, kms_s_0261r_0060, kms_s_0763_br_0060, kms_s_1087r_0060, s_0055, s_0261, s_0763_b, s_1082, s_1087) = Vmax_r_0060 * (1 / kms_s_0261r_0060)^1 * (1 / kms_s_0763_br_0060)^1 * (1 / kms_s_1087r_0060)^1 * (s_0261^1 * s_0763_b^1 * s_1087^1 - s_0055^1 * s_1082^1 / Keq_r_0060) / ((1 + s_0261 / kms_s_0261r_0060) * (1 + s_0763_b / kms_s_0763_br_0060) * (1 + s_1087 / kms_s_1087r_0060) + (1 + s_0055 / kmp_s_0055r_0060) * (1 + s_1082 / kmp_s_1082r_0060) - 1) / intracellular
- function_23(Keq_r_0063, Vmax_r_0063, intracellular, kmp_s_0008r_0063, kms_s_0170r_0063, kms_s_1434_br_0063, s_0008, s_0170, s_1434_b) = Vmax_r_0063 * (1 / kms_s_0170r_0063)^1 * (1 / kms_s_1434_br_0063)^1 * (s_0170^1 * s_1434_b^1 - s_0008^1 / Keq_r_0063) / ((1 + s_0170 / kms_s_0170r_0063) * (1 + s_1434_b / kms_s_1434_br_0063) + 1 + s_0008 / kmp_s_0008r_0063 - 1) / intracellular
- function_24(Keq_r_0064, Vmax_r_0064, intracellular, kmp_s_0010r_0064, kmp_s_0763_br_0064, kmp_s_1087r_0064, kms_s_0008r_0064, kms_s_1082r_0064, s_0008, s_0010, s_0763_b, s_1082, s_1087) = Vmax_r_0064 * (1 / kms_s_0008r_0064)^1 * (1 / kms_s_1082r_0064)^1 * (s_0008^1 * s_1082^1 - s_0010^1 * s_0763_b^1 * s_1087^1 / Keq_r_0064) / ((1 + s_0008 / kms_s_0008r_0064) * (1 + s_1082 / kms_s_1082r_0064) + (1 + s_0010 / kmp_s_0010r_0064) * (1 + s_0763_b / kmp_s_0763_br_0064) * (1 + s_1087 / kmp_s_1087r_0064) - 1) / intracellular
- function_25(Keq_r_0068, Vmax_r_0068, intracellular, kmp_s_0330r_0068, kmp_s_1207r_0068, kms_s_0267r_0068, kms_s_1243r_0068, s_0267, s_0330, s_1207, s_1243) = Vmax_r_0068 * (1 / kms_s_0267r_0068)^1 * (1 / kms_s_1243r_0068)^1 * (s_0267^1 * s_1243^1 - s_0330^1 * s_1207^1 / Keq_r_0068) / ((1 + s_0267 / kms_s_0267r_0068) * (1 + s_1243 / kms_s_1243r_0068) + (1 + s_0330 / kmp_s_0330r_0068) * (1 + s_1207 / kmp_s_1207r_0068) - 1) / intracellular
- function_26(Keq_r_0093, Vmax_r_0093, intracellular, kmp_s_0328r_0093, kmp_s_1091r_0093, kms_s_0307r_0093, kms_s_0763_br_0093, kms_s_1096r_0093, s_0307, s_0328, s_0763_b, s_1091, s_1096) = Vmax_r_0093 * (1 / kms_s_0307r_0093)^1 * (1 / kms_s_0763_br_0093)^2 * (1 / kms_s_1096r_0093)^1 * (s_0307^1 * s_0763_b^2 * s_1096^1 - s_0328^1 * s_1091^1 / Keq_r_0093) / ((1 + s_0307 / kms_s_0307r_0093) * (1 + s_0763_b / kms_s_0763_br_0093) * (1 + s_1096 / kms_s_1096r_0093) + (1 + s_0328 / kmp_s_0328r_0093) * (1 + s_1091 / kmp_s_1091r_0093) - 1) / intracellular
- function_27(Keq_r_0111, Vmax_r_0111, intracellular, kmp_s_0018r_0111, kmp_s_1091r_0111, kms_s_0150r_0111, kms_s_0763_br_0111, kms_s_1096r_0111, s_0018, s_0150, s_0763_b, s_1091, s_1096) = Vmax_r_0111 * (1 / kms_s_0150r_0111)^1 * (1 / kms_s_0763_br_0111)^1 * (1 / kms_s_1096r_0111)^1 * (s_0150^1 * s_0763_b^1 * s_1096^1 - s_0018^1 * s_1091^1 / Keq_r_0111) / ((1 + s_0150 / kms_s_0150r_0111) * (1 + s_0763_b / kms_s_0763_br_0111) * (1 + s_1096 / kms_s_1096r_0111) + (1 + s_0018 / kmp_s_0018r_0111) * (1 + s_1091 / kmp_s_1091r_0111) - 1) / intracellular
- function_28(Keq_r_0112, Vmax_r_0112, intracellular, kmp_s_0150r_0112, kmp_s_0470r_0112, kms_s_0763_br_0112, kms_s_1277r_0112, s_0150, s_0470, s_0763_b, s_1277) = Vmax_r_0112 * (1 / kms_s_0763_br_0112)^1 * (1 / kms_s_1277r_0112)^2 * (s_0763_b^1 * s_1277^2 - s_0150^1 * s_0470^1 / Keq_r_0112) / ((1 + s_0763_b / kms_s_0763_br_0112) * (1 + s_1277 / kms_s_1277r_0112) + (1 + s_0150 / kmp_s_0150r_0112) * (1 + s_0470 / kmp_s_0470r_0112) - 1) / intracellular
- function_29(Keq_r_0118, Vmax_r_0118, intracellular, kmp_s_0374r_0118, kmp_s_0514r_0118, kms_s_0380r_0118, s_0374, s_0380, s_0514) = Vmax_r_0118 * (1 / kms_s_0380r_0118)^2 * (s_0380^2 - s_0374^1 * s_0514^1 / Keq_r_0118) / (1 + s_0380 / kms_s_0380r_0118 + (1 + s_0374 / kmp_s_0374r_0118) * (1 + s_0514 / kmp_s_0514r_0118) - 1) / intracellular
- function_30(Keq_r_0123, Vmax_r_0123, intracellular, kmp_s_0400r_0123, kmp_s_0763_br_0123, kmp_s_1005r_0123, kmp_s_1207r_0123, kms_s_0380r_0123, kms_s_0446r_0123, kms_s_0458r_0123, s_0380, s_0400, s_0446, s_0458, s_0763_b, s_1005, s_1207) = Vmax_r_0123 * (1 / kms_s_0380r_0123)^1 * (1 / kms_s_0446r_0123)^1 * (1 / kms_s_0458r_0123)^1 * (s_0380^1 * s_0446^1 * s_0458^1 - s_0400^1 * s_0763_b^1 * s_1005^1 * s_1207^1 / Keq_r_0123) / ((1 + s_0380 / kms_s_0380r_0123) * (1 + s_0446 / kms_s_0446r_0123) * (1 + s_0458 / kms_s_0458r_0123) + (1 + s_0400 / kmp_s_0400r_0123) * (1 + s_0763_b / kmp_s_0763_br_0123) * (1 + s_1005 / kmp_s_1005r_0123) * (1 + s_1207 / kmp_s_1207r_0123) - 1) / intracellular
- function_31(Keq_r_0125, Vmax_r_0125, intracellular, kmp_s_0380r_0125, kmp_s_1434_br_0125, kms_s_0369r_0125, kms_s_0514r_0125, kms_s_0763_br_0125, s_0369, s_0380, s_0514, s_0763_b, s_1434_b) = Vmax_r_0125 * (1 / kms_s_0369r_0125)^1 * (1 / kms_s_0514r_0125)^1 * (1 / kms_s_0763_br_0125)^1 * (s_0369^1 * s_0514^1 * s_0763_b^1 - s_0380^1 * s_1434_b^1 / Keq_r_0125) / ((1 + s_0369 / kms_s_0369r_0125) * (1 + s_0514 / kms_s_0514r_0125) * (1 + s_0763_b / kms_s_0763_br_0125) + (1 + s_0380 / kmp_s_0380r_0125) * (1 + s_1434_b / kmp_s_1434_br_0125) - 1) / intracellular
- function_32(Keq_r_0127, Vmax_r_0127, intracellular, kmp_s_0369r_0127, kmp_s_0446r_0127, kmp_s_0514r_0127, kms_s_0380r_0127, kms_s_0434r_0127, kms_s_0605r_0127, s_0369, s_0380, s_0434, s_0446, s_0514, s_0605) = Vmax_r_0127 * (1 / kms_s_0380r_0127)^1 * (1 / kms_s_0434r_0127)^1 * (1 / kms_s_0605r_0127)^1 * (s_0380^1 * s_0434^1 * s_0605^1 - s_0369^1 * s_0446^1 * s_0514^1 / Keq_r_0127) / ((1 + s_0380 / kms_s_0380r_0127) * (1 + s_0434 / kms_s_0434r_0127) * (1 + s_0605 / kms_s_0605r_0127) + (1 + s_0369 / kmp_s_0369r_0127) * (1 + s_0446 / kmp_s_0446r_0127) * (1 + s_0514 / kmp_s_0514r_0127) - 1) / intracellular
- function_33(Keq_r_0130, Vmax_r_0130, intracellular, kmp_s_0400r_0130, kmp_s_1070r_0130, kms_s_0446r_0130, kms_s_1071r_0130, s_0400, s_0446, s_1070, s_1071) = Vmax_r_0130 * (1 / kms_s_0446r_0130)^1 * (1 / kms_s_1071r_0130)^1 * (s_0446^1 * s_1071^1 - s_0400^1 * s_1070^1 / Keq_r_0130) / ((1 + s_0446 / kms_s_0446r_0130) * (1 + s_1071 / kms_s_1071r_0130) + (1 + s_0400 / kmp_s_0400r_0130) * (1 + s_1070 / kmp_s_1070r_0130) - 1) / intracellular
- function_34(Keq_r_0133, Vmax_r_0133, intracellular, kmp_s_0185r_0133, kmp_s_1051r_0133, kms_s_0149r_0133, kms_s_0899r_0133, s_0149, s_0185, s_0899, s_1051) = Vmax_r_0133 * (1 / kms_s_0149r_0133)^1 * (1 / kms_s_0899r_0133)^1 * (s_0149^1 * s_0899^1 - s_0185^1 * s_1051^1 / Keq_r_0133) / ((1 + s_0149 / kms_s_0149r_0133) * (1 + s_0899 / kms_s_0899r_0133) + (1 + s_0185 / kmp_s_0185r_0133) * (1 + s_1051 / kmp_s_1051r_0133) - 1) / intracellular
- function_35(Keq_r_0157, Vmax_r_0157, intracellular, kmp_s_0400r_0157, kmp_s_0434r_0157, kmp_s_0763_br_0157, kms_s_0393r_0157, kms_s_0446r_0157, s_0393, s_0400, s_0434, s_0446, s_0763_b) = Vmax_r_0157 * (1 / kms_s_0393r_0157)^1 * (1 / kms_s_0446r_0157)^1 * (s_0393^1 * s_0446^1 - s_0400^1 * s_0434^1 * s_0763_b^1 / Keq_r_0157) / ((1 + s_0393 / kms_s_0393r_0157) * (1 + s_0446 / kms_s_0446r_0157) + (1 + s_0400 / kmp_s_0400r_0157) * (1 + s_0434 / kmp_s_0434r_0157) * (1 + s_0763_b / kmp_s_0763_br_0157) - 1) / intracellular
- function_58(Keq_r_0249, Vmax_r_0249, kmp_s_0400r_0249, kmp_s_0766_br_0249, kmp_s_1207r_0249, kms_s_0446r_0249, kms_s_1434_br_0249, s_0400, s_0446, s_0766_b, s_1207, s_1434_b) = Vmax_r_0249 * (1 / kms_s_0446r_0249)^1 * (1 / kms_s_1434_br_0249)^1 * (s_0446^1 * s_1434_b^1 - s_0400^1 * s_0766_b^1 * s_1207^1 / Keq_r_0249) / ((1 + s_0446 / kms_s_0446r_0249) * (1 + s_1434_b / kms_s_1434_br_0249) + (1 + s_0400 / kmp_s_0400r_0249) * (1 + s_0766_b / kmp_s_0766_br_0249) * (1 + s_1207 / kmp_s_1207r_0249) - 1)
- function_59(Keq_r_0251, Vmax_r_0251, intracellular, kmp_s_0458r_0251, kmp_s_0763_br_0251, kms_s_0470r_0251, kms_s_1434_br_0251, s_0458, s_0470, s_0763_b, s_1434_b) = Vmax_r_0251 * (1 / kms_s_0470r_0251)^1 * (1 / kms_s_1434_br_0251)^1 * (s_0470^1 * s_1434_b^1 - s_0458^1 * s_0763_b^1 / Keq_r_0251) / ((1 + s_0470 / kms_s_0470r_0251) * (1 + s_1434_b / kms_s_1434_br_0251) + (1 + s_0458 / kmp_s_0458r_0251) * (1 + s_0763_b / kmp_s_0763_br_0251) - 1) / intracellular
- function_60(Keq_r_0258, Vmax_r_0258, intracellular, kmp_s_0124r_0258, kmp_s_1091r_0258, kms_s_0268r_0258, kms_s_0763_br_0258, kms_s_1096r_0258, s_0124, s_0268, s_0763_b, s_1091, s_1096) = Vmax_r_0258 * (1 / kms_s_0268r_0258)^1 * (1 / kms_s_0763_br_0258)^1 * (1 / kms_s_1096r_0258)^1 * (s_0268^1 * s_0763_b^1 * s_1096^1 - s_0124^1 * s_1091^1 / Keq_r_0258) / ((1 + s_0268 / kms_s_0268r_0258) * (1 + s_0763_b / kms_s_0763_br_0258) * (1 + s_1096 / kms_s_1096r_0258) + (1 + s_0124 / kmp_s_0124r_0258) * (1 + s_1091 / kmp_s_1091r_0258) - 1) / intracellular
- function_61(Keq_r_0261, Vmax_r_0261, intracellular, kmp_s_0470r_0261, kmp_s_0763_br_0261, kmp_s_1096r_0261, kmp_s_1458r_0261, kms_s_1091r_0261, kms_s_1457r_0261, s_0470, s_0763_b, s_1091, s_1096, s_1457, s_1458) = Vmax_r_0261 * (1 / kms_s_1091r_0261)^1 * (1 / kms_s_1457r_0261)^1 * (s_1091^1 * s_1457^1 - s_0470^1 * s_0763_b^1 * s_1096^1 * s_1458^1 / Keq_r_0261) / ((1 + s_1091 / kms_s_1091r_0261) * (1 + s_1457 / kms_s_1457r_0261) + (1 + s_0470 / kmp_s_0470r_0261) * (1 + s_0763_b / kmp_s_0763_br_0261) * (1 + s_1096 / kmp_s_1096r_0261) * (1 + s_1458 / kmp_s_1458r_0261) - 1) / intracellular
- function_62(Keq_r_0262, Vmax_r_0262, intracellular, kmp_s_0215r_0262, kmp_s_0470r_0262, kmp_s_0763_br_0262, kmp_s_1087r_0262, kms_s_0303r_0262, kms_s_1082r_0262, s_0215, s_0303, s_0470, s_0763_b, s_1082, s_1087) = Vmax_r_0262 * (1 / kms_s_0303r_0262)^1 * (1 / kms_s_1082r_0262)^1 * (s_0303^1 * s_1082^1 - s_0215^1 * s_0470^1 * s_0763_b^1 * s_1087^1 / Keq_r_0262) / ((1 + s_0303 / kms_s_0303r_0262) * (1 + s_1082 / kms_s_1082r_0262) + (1 + s_0215 / kmp_s_0215r_0262) * (1 + s_0470 / kmp_s_0470r_0262) * (1 + s_0763_b / kmp_s_0763_br_0262) * (1 + s_1087 / kmp_s_1087r_0262) - 1) / intracellular
- function_63(Keq_r_0263, Vmax_r_0263, intracellular, kmp_s_0302r_0263, kmp_s_1091r_0263, kms_s_0215r_0263, kms_s_0763_br_0263, kms_s_1096r_0263, s_0215, s_0302, s_0763_b, s_1091, s_1096) = Vmax_r_0263 * (1 / kms_s_0215r_0263)^1 * (1 / kms_s_0763_br_0263)^1 * (1 / kms_s_1096r_0263)^1 * (s_0215^1 * s_0763_b^1 * s_1096^1 - s_0302^1 * s_1091^1 / Keq_r_0263) / ((1 + s_0215 / kms_s_0215r_0263) * (1 + s_0763_b / kms_s_0763_br_0263) * (1 + s_1096 / kms_s_1096r_0263) + (1 + s_0302 / kmp_s_0302r_0263) * (1 + s_1091 / kmp_s_1091r_0263) - 1) / intracellular
- function_64(Keq_r_0264, Vmax_r_0264, intracellular, kmp_s_1091r_0264, kmp_s_1447r_0264, kms_s_0763_br_0264, kms_s_1096r_0264, kms_s_1458r_0264, s_0763_b, s_1091, s_1096, s_1447, s_1458) = Vmax_r_0264 * (1 / kms_s_0763_br_0264)^1 * (1 / kms_s_1096r_0264)^1 * (1 / kms_s_1458r_0264)^1 * (s_0763_b^1 * s_1096^1 * s_1458^1 - s_1091^1 * s_1447^1 / Keq_r_0264) / ((1 + s_0763_b / kms_s_0763_br_0264) * (1 + s_1096 / kms_s_1096r_0264) * (1 + s_1458 / kms_s_1458r_0264) + (1 + s_1091 / kmp_s_1091r_0264) * (1 + s_1447 / kmp_s_1447r_0264) - 1) / intracellular
- function_65(Keq_r_0265, Vmax_r_0265, intracellular, kmp_s_1091r_0265, kmp_s_1434_br_0265, kmp_s_1455r_0265, kms_s_0302r_0265, kms_s_0763_br_0265, kms_s_1096r_0265, kms_s_1160r_0265, s_0302, s_0763_b, s_1091, s_1096, s_1160, s_1434_b, s_1455) = Vmax_r_0265 * (1 / kms_s_0302r_0265)^1 * (1 / kms_s_0763_br_0265)^1 * (1 / kms_s_1096r_0265)^1 * (1 / kms_s_1160r_0265)^1 * (s_0302^1 * s_0763_b^1 * s_1096^1 * s_1160^1 - s_1091^1 * s_1434_b^1 * s_1455^1 / Keq_r_0265) / ((1 + s_0302 / kms_s_0302r_0265) * (1 + s_0763_b / kms_s_0763_br_0265) * (1 + s_1096 / kms_s_1096r_0265) * (1 + s_1160 / kms_s_1160r_0265) + (1 + s_1091 / kmp_s_1091r_0265) * (1 + s_1434_b / kmp_s_1434_br_0265) * (1 + s_1455 / kmp_s_1455r_0265) - 1) / intracellular
- function_66(Keq_r_0266, Vmax_r_0266, intracellular, kmp_s_1091r_0266, kmp_s_1434_br_0266, kmp_s_1456r_0266, kms_s_0763_br_0266, kms_s_1096r_0266, kms_s_1160r_0266, kms_s_1455r_0266, s_0763_b, s_1091, s_1096, s_1160, s_1434_b, s_1455, s_1456) = Vmax_r_0266 * (1 / kms_s_0763_br_0266)^1 * (1 / kms_s_1096r_0266)^1 * (1 / kms_s_1160r_0266)^1 * (1 / kms_s_1455r_0266)^1 * (s_0763_b^1 * s_1096^1 * s_1160^1 * s_1455^1 - s_1091^1 * s_1434_b^2 * s_1456^1 / Keq_r_0266) / ((1 + s_0763_b / kms_s_0763_br_0266) * (1 + s_1096 / kms_s_1096r_0266) * (1 + s_1160 / kms_s_1160r_0266) * (1 + s_1455 / kms_s_1455r_0266) + (1 + s_1091 / kmp_s_1091r_0266) * (1 + s_1434_b / kmp_s_1434_br_0266) * (1 + s_1456 / kmp_s_1456r_0266) - 1) / intracellular
- function_67(Keq_r_0267, Vmax_r_0267, intracellular, kmp_s_1091r_0267, kmp_s_1434_br_0267, kmp_s_1457r_0267, kms_s_0763_br_0267, kms_s_1096r_0267, kms_s_1160r_0267, kms_s_1456r_0267, s_0763_b, s_1091, s_1096, s_1160, s_1434_b, s_1456, s_1457) = Vmax_r_0267 * (1 / kms_s_0763_br_0267)^1 * (1 / kms_s_1096r_0267)^1 * (1 / kms_s_1160r_0267)^1 * (1 / kms_s_1456r_0267)^1 * (s_0763_b^1 * s_1096^1 * s_1160^1 * s_1456^1 - s_1091^1 * s_1434_b^1 * s_1457^1 / Keq_r_0267) / ((1 + s_0763_b / kms_s_0763_br_0267) * (1 + s_1096 / kms_s_1096r_0267) * (1 + s_1160 / kms_s_1160r_0267) * (1 + s_1456 / kms_s_1456r_0267) + (1 + s_1091 / kmp_s_1091r_0267) * (1 + s_1434_b / kmp_s_1434_br_0267) * (1 + s_1457 / kmp_s_1457r_0267) - 1) / intracellular
- function_68(Keq_r_0268, Vmax_r_0268, intracellular, kmp_s_0303r_0268, kmp_s_1091r_0268, kmp_s_1434_br_0268, kms_s_0124r_0268, kms_s_0763_br_0268, kms_s_1096r_0268, kms_s_1160r_0268, s_0124, s_0303, s_0763_b, s_1091, s_1096, s_1160, s_1434_b) = Vmax_r_0268 * (1 / kms_s_0124r_0268)^1 * (1 / kms_s_0763_br_0268)^3 * (1 / kms_s_1096r_0268)^3 * (1 / kms_s_1160r_0268)^3 * (s_0124^1 * s_0763_b^3 * s_1096^3 * s_1160^3 - s_0303^1 * s_1091^3 * s_1434_b^4 / Keq_r_0268) / ((1 + s_0124 / kms_s_0124r_0268) * (1 + s_0763_b / kms_s_0763_br_0268) * (1 + s_1096 / kms_s_1096r_0268) * (1 + s_1160 / kms_s_1160r_0268) + (1 + s_0303 / kmp_s_0303r_0268) * (1 + s_1091 / kmp_s_1091r_0268) * (1 + s_1434_b / kmp_s_1434_br_0268) - 1) / intracellular
- function_69(Keq_r_0270, Vmax_r_0270, intracellular, kmp_s_0627r_0270, kms_s_0669r_0270, s_0627, s_0669) = Vmax_r_0270 * (1 / kms_s_0669r_0270)^1 * (s_0669^1 - s_0627^1 / Keq_r_0270) / (1 + s_0669 / kms_s_0669r_0270 + 1 + s_0627 / kmp_s_0627r_0270 - 1) / intracellular
- function_70(Keq_r_0271, Vmax_r_0271, intracellular, kmp_s_0635r_0271, kmp_s_1091r_0271, kms_s_0632r_0271, kms_s_0763_br_0271, kms_s_1096r_0271, s_0632, s_0635, s_0763_b, s_1091, s_1096) = Vmax_r_0271 * (1 / kms_s_0632r_0271)^1 * (1 / kms_s_0763_br_0271)^1 * (1 / kms_s_1096r_0271)^1 * (s_0632^1 * s_0763_b^1 * s_1096^1 - s_0635^1 * s_1091^1 / Keq_r_0271) / ((1 + s_0632 / kms_s_0632r_0271) * (1 + s_0763_b / kms_s_0763_br_0271) * (1 + s_1096 / kms_s_1096r_0271) + (1 + s_0635 / kmp_s_0635r_0271) * (1 + s_1091 / kmp_s_1091r_0271) - 1) / intracellular

This is Stanford2013 - Kinetic model of yeast metabolic network (regulation) (BioModels BIOMD0000000497).

Organism: Saccharomyces cerevisiae
Publication: PMID 24324546
Annotated as: GO:0008152, GO:1901576

Stanford2013 - Kinetic model of yeast metabolic network (standard)
Large-scale model construction based on a logical layering of data such as reaction fluxes, metabolite concentrations, and kinetic constants. This model is built with regulatory information.
This model is described in the article:
Systematic construction of kinetic models from genome-scale metabolic networks.
Stanford NJ, Lubitz T, Smallbone K, Klipp E, Mendes P, Liebermeister W.
PLoS ONE 2013; 8(11): e79195
Abstract:
The quantitative effects of environmental and genetic perturbations on metabolism can be studied in silico using kinetic models. We present a strategy for large-scale model construction based on a logical layering of data such as reaction fluxes, metabolite concentrations, and kinetic constants. The resulting models contain realistic standard rate laws and plausible parameters, adhere to the laws of thermodynamics, and reproduce a predefined steady state. These features have not been simultaneously achieved by previous workflows. We demonstrate the advantages and limitations of the workflow by translating the yeast consensus metabolic network into a kinetic model. Despite crudely selected data, the model shows realistic control behaviour, a stable dynamic, and realistic response to perturbations in extracellular glucose concentrations. The paper concludes by outlining how new data can continuously be fed into the workflow and how iterative model building can assist in directing experiments. (part 10 of 14)